Kinetic measurements of one enzymatic reaction
Euglena gracilis: trans-2-enoyl-CoA reductase (NAD+) (EC 1.3.1.44), TER (Q5EU90). Source: Mitochondrial trans-2-enoyl-CoA reductase of wax ester fermentation from Euglena gracilis defines a new family of enzymes involved in lipid synthesis (PMID 15569691).
  reverse direction; recombinant; pH 6.2, 30 °C; concentration(trans-Hex-2-enoyl-CoA) 5e-06 to 0.0001 M, Km(trans-Hex-2-enoyl-CoA) 9.1e-05 ± 1.8e-06 M, concentration(NADH) 0.0004 M, specific enz. activity 2.42e-05 ± 4e-07 mol s^-1 g^-1
Homo sapiens: With NAD(+) or NADP(+) as acceptor (EC 1.1.1), HSD17B8 (Q92506), CBR4 (Q8N4T8), CBR4 (Q8N4T8). Source: 17beta-hydroxysteroid dehydrogenase type 8 and carbonyl reductase type 4 assemble as a ketoacyl reductase of human mitochondrial FAS (PMID 19571038).
  reverse direction; recombinant; pH 9, 22 °C; Km(trans-Hex-2-enoyl-CoA) 1.07e-05 ± 1.5e-06 M, concentration(NADH) 0.0001 M, kcat 11.7 ± 0.4 s^-1, concentration(trans-Hex-2-enoyl-CoA) 0 to 6e-05 M, kcat/Km(trans-Hex-2-enoyl-CoA) 1.1e+06 M^-1 s^-1, concentration(unknown compound) 0.00012 mg/ml

Reaction: NAD+ + Hexanoyl-CoA <-> NADH + H+ + trans-Hex-2-enoyl-CoA (SABIO-RK)